hsa-miR-507
Mus musculus, miRTarBase

Content: experimentally tested microRNA to target interactions; genes are those of the organism named

Weak evidence from HITS-CLIP聽, PMID 24038734 (1):
- P2ry1 (purinergic receptor P2Y, G-protein coupled 1)
